2-amino-7-(4-fluoro-2-(6-methoxypyridin-2-yl)phenyl)-4-methyl-7,8-dihydropyrido(4,3-d)pyrimidin-5(6H)-one
Homo sapiens, Comparative Toxicogenomics Database, MeSH C570862

2-amino-7-(4-fluoro-2-(6-methoxypyridin-2-yl)phenyl)-4-methyl-7,8-dihydropyrido(4,3-d)pyrimidin-5(6H)-one results in increased activity of protein:
- HSF1 (PMID 34170685)

Interactions in context:
- [2-amino-7-(4-fluoro-2-(6-methoxypyridin-2-yl)phenyl)-4-methyl-7,8-dihydropyrido(4,3-d)pyrimidin-5(6H)-one results in increased activity of HSF1 protein] which results in increased expression of AHSA2 mRNA (PMID 34170685)
- [2-amino-7-(4-fluoro-2-(6-methoxypyridin-2-yl)phenyl)-4-methyl-7,8-dihydropyrido(4,3-d)pyrimidin-5(6H)-one results in increased activity of HSF1 protein] which results in decreased expression of ARHGEF7 mRNA (PMID 34170685)
- [2-amino-7-(4-fluoro-2-(6-methoxypyridin-2-yl)phenyl)-4-methyl-7,8-dihydropyrido(4,3-d)pyrimidin-5(6H)-one results in increased activity of HSF1 protein] which results in increased expression of BAG3 mRNA (PMID 34170685)
- [2-amino-7-(4-fluoro-2-(6-methoxypyridin-2-yl)phenyl)-4-methyl-7,8-dihydropyrido(4,3-d)pyrimidin-5(6H)-one results in increased activity of HSF1 protein] which results in decreased expression of BMP2K mRNA (PMID 34170685)
- [2-amino-7-(4-fluoro-2-(6-methoxypyridin-2-yl)phenyl)-4-methyl-7,8-dihydropyrido(4,3-d)pyrimidin-5(6H)-one results in increased activity of HSF1 protein] which results in increased expression of CLU mRNA (PMID 34170685)
- [2-amino-7-(4-fluoro-2-(6-methoxypyridin-2-yl)phenyl)-4-methyl-7,8-dihydropyrido(4,3-d)pyrimidin-5(6H)-one results in increased activity of HSF1 protein] which results in increased expression of CREM mRNA (PMID 34170685)
- [2-amino-7-(4-fluoro-2-(6-methoxypyridin-2-yl)phenyl)-4-methyl-7,8-dihydropyrido(4,3-d)pyrimidin-5(6H)-one results in increased activity of HSF1 protein] which results in increased expression of CSRP2 mRNA (PMID 34170685)
- [2-amino-7-(4-fluoro-2-(6-methoxypyridin-2-yl)phenyl)-4-methyl-7,8-dihydropyrido(4,3-d)pyrimidin-5(6H)-one results in increased activity of HSF1 protein] which results in increased expression of DNAJA1 mRNA (PMID 34170685)
- [2-amino-7-(4-fluoro-2-(6-methoxypyridin-2-yl)phenyl)-4-methyl-7,8-dihydropyrido(4,3-d)pyrimidin-5(6H)-one results in increased activity of HSF1 protein] which results in increased expression of DNAJB1 mRNA (PMID 34170685)
- [2-amino-7-(4-fluoro-2-(6-methoxypyridin-2-yl)phenyl)-4-methyl-7,8-dihydropyrido(4,3-d)pyrimidin-5(6H)-one results in increased activity of HSF1 protein] which results in increased expression of DNAJB4 mRNA (PMID 34170685)
- [2-amino-7-(4-fluoro-2-(6-methoxypyridin-2-yl)phenyl)-4-methyl-7,8-dihydropyrido(4,3-d)pyrimidin-5(6H)-one results in increased activity of HSF1 protein] which results in increased expression of DNAJB6 mRNA (PMID 34170685)
- [2-amino-7-(4-fluoro-2-(6-methoxypyridin-2-yl)phenyl)-4-methyl-7,8-dihydropyrido(4,3-d)pyrimidin-5(6H)-one results in increased activity of HSF1 protein] which results in decreased expression of DYRK2 mRNA (PMID 34170685)
- [2-amino-7-(4-fluoro-2-(6-methoxypyridin-2-yl)phenyl)-4-methyl-7,8-dihydropyrido(4,3-d)pyrimidin-5(6H)-one results in increased activity of HSF1 protein] which results in increased expression of FXR1 mRNA (PMID 34170685)
- [2-amino-7-(4-fluoro-2-(6-methoxypyridin-2-yl)phenyl)-4-methyl-7,8-dihydropyrido(4,3-d)pyrimidin-5(6H)-one results in increased activity of HSF1 protein] which results in decreased expression of HES1 mRNA (PMID 34170685)
- [2-amino-7-(4-fluoro-2-(6-methoxypyridin-2-yl)phenyl)-4-methyl-7,8-dihydropyrido(4,3-d)pyrimidin-5(6H)-one results in increased activity of HSF1 protein] which results in decreased expression of HOXC8 mRNA (PMID 34170685)
- [2-amino-7-(4-fluoro-2-(6-methoxypyridin-2-yl)phenyl)-4-methyl-7,8-dihydropyrido(4,3-d)pyrimidin-5(6H)-one results in increased activity of HSF1 protein] which results in decreased expression of MEX3A mRNA (PMID 34170685)
- [2-amino-7-(4-fluoro-2-(6-methoxypyridin-2-yl)phenyl)-4-methyl-7,8-dihydropyrido(4,3-d)pyrimidin-5(6H)-one results in increased activity of HSF1 protein] which results in decreased expression of RAPH1 mRNA (PMID 34170685)
- [2-amino-7-(4-fluoro-2-(6-methoxypyridin-2-yl)phenyl)-4-methyl-7,8-dihydropyrido(4,3-d)pyrimidin-5(6H)-one results in increased activity of HSF1 protein] which results in decreased expression of TGIF1 mRNA (PMID 34170685)
- [2-amino-7-(4-fluoro-2-(6-methoxypyridin-2-yl)phenyl)-4-methyl-7,8-dihydropyrido(4,3-d)pyrimidin-5(6H)-one results in increased activity of HSF1 protein] which results in decreased expression of TMEM107 mRNA (PMID 34170685)
- [2-amino-7-(4-fluoro-2-(6-methoxypyridin-2-yl)phenyl)-4-methyl-7,8-dihydropyrido(4,3-d)pyrimidin-5(6H)-one results in increased activity of HSF1 protein] which results in decreased expression of TRIM8 mRNA (PMID 34170685)
- [2-amino-7-(4-fluoro-2-(6-methoxypyridin-2-yl)phenyl)-4-methyl-7,8-dihydropyrido(4,3-d)pyrimidin-5(6H)-one results in increased activity of HSF1 protein] which results in decreased expression of ZFP36L2 mRNA (PMID 34170685)
- [2-amino-7-(4-fluoro-2-(6-methoxypyridin-2-yl)phenyl)-4-methyl-7,8-dihydropyrido(4,3-d)pyrimidin-5(6H)-one results in increased activity of HSF1 protein] which results in increased expression of HSPA1A mRNA (PMID 34170685)
- [2-amino-7-(4-fluoro-2-(6-methoxypyridin-2-yl)phenyl)-4-methyl-7,8-dihydropyrido(4,3-d)pyrimidin-5(6H)-one results in increased activity of HSF1 protein] which results in increased expression of HSPA6 mRNA (PMID 34170685)
- [2-amino-7-(4-fluoro-2-(6-methoxypyridin-2-yl)phenyl)-4-methyl-7,8-dihydropyrido(4,3-d)pyrimidin-5(6H)-one results in increased activity of HSF1 protein] which results in increased expression of HSPB1 mRNA (PMID 34170685)
- [2-amino-7-(4-fluoro-2-(6-methoxypyridin-2-yl)phenyl)-4-methyl-7,8-dihydropyrido(4,3-d)pyrimidin-5(6H)-one results in increased activity of HSF1 protein] which results in increased expression of HSPH1 mRNA (PMID 34170685)
- [2-amino-7-(4-fluoro-2-(6-methoxypyridin-2-yl)phenyl)-4-methyl-7,8-dihydropyrido(4,3-d)pyrimidin-5(6H)-one results in increased activity of HSF1 protein] which results in increased expression of IER5L mRNA (PMID 34170685)
- [2-amino-7-(4-fluoro-2-(6-methoxypyridin-2-yl)phenyl)-4-methyl-7,8-dihydropyrido(4,3-d)pyrimidin-5(6H)-one results in increased activity of HSF1 protein] which results in increased expression of IER5 mRNA (PMID 34170685)
- [2-amino-7-(4-fluoro-2-(6-methoxypyridin-2-yl)phenyl)-4-methyl-7,8-dihydropyrido(4,3-d)pyrimidin-5(6H)-one results in increased activity of HSF1 protein] which results in increased expression of MRPL18 mRNA (PMID 34170685)
- [2-amino-7-(4-fluoro-2-(6-methoxypyridin-2-yl)phenyl)-4-methyl-7,8-dihydropyrido(4,3-d)pyrimidin-5(6H)-one results in increased activity of HSF1 protein] which results in increased expression of NAALAD2 mRNA (PMID 34170685)
- [2-amino-7-(4-fluoro-2-(6-methoxypyridin-2-yl)phenyl)-4-methyl-7,8-dihydropyrido(4,3-d)pyrimidin-5(6H)-one results in increased activity of HSF1 protein] which results in increased expression of PARD6G-AS1 mRNA (PMID 34170685)
- [2-amino-7-(4-fluoro-2-(6-methoxypyridin-2-yl)phenyl)-4-methyl-7,8-dihydropyrido(4,3-d)pyrimidin-5(6H)-one results in increased activity of HSF1 protein] which results in increased expression of RGS2 mRNA (PMID 34170685)
- [2-amino-7-(4-fluoro-2-(6-methoxypyridin-2-yl)phenyl)-4-methyl-7,8-dihydropyrido(4,3-d)pyrimidin-5(6H)-one results in increased activity of HSF1 protein] which results in increased expression of RP9P mRNA (PMID 34170685)
- [2-amino-7-(4-fluoro-2-(6-methoxypyridin-2-yl)phenyl)-4-methyl-7,8-dihydropyrido(4,3-d)pyrimidin-5(6H)-one results in increased activity of HSF1 protein] which results in increased expression of SERPINH1 mRNA (PMID 34170685)
- [2-amino-7-(4-fluoro-2-(6-methoxypyridin-2-yl)phenyl)-4-methyl-7,8-dihydropyrido(4,3-d)pyrimidin-5(6H)-one results in increased activity of HSF1 protein] which results in increased expression of SLC7A11 mRNA (PMID 34170685)
- [2-amino-7-(4-fluoro-2-(6-methoxypyridin-2-yl)phenyl)-4-methyl-7,8-dihydropyrido(4,3-d)pyrimidin-5(6H)-one results in increased activity of HSF1 protein] which results in increased expression of SNAP23 mRNA (PMID 34170685)
- [2-amino-7-(4-fluoro-2-(6-methoxypyridin-2-yl)phenyl)-4-methyl-7,8-dihydropyrido(4,3-d)pyrimidin-5(6H)-one results in increased activity of HSF1 protein] which results in increased expression of SNX3 mRNA (PMID 34170685)
- [2-amino-7-(4-fluoro-2-(6-methoxypyridin-2-yl)phenyl)-4-methyl-7,8-dihydropyrido(4,3-d)pyrimidin-5(6H)-one results in increased activity of HSF1 protein] which results in increased expression of THSD7A mRNA (PMID 34170685)
- [2-amino-7-(4-fluoro-2-(6-methoxypyridin-2-yl)phenyl)-4-methyl-7,8-dihydropyrido(4,3-d)pyrimidin-5(6H)-one results in increased activity of HSF1 protein] which results in increased expression of UBB mRNA (PMID 34170685)
- [2-amino-7-(4-fluoro-2-(6-methoxypyridin-2-yl)phenyl)-4-methyl-7,8-dihydropyrido(4,3-d)pyrimidin-5(6H)-one results in increased activity of HSF1 protein] which results in increased expression of USPL1 mRNA (PMID 34170685)
- [2-amino-7-(4-fluoro-2-(6-methoxypyridin-2-yl)phenyl)-4-methyl-7,8-dihydropyrido(4,3-d)pyrimidin-5(6H)-one results in increased activity of HSF1 protein] which results in increased expression of ZC3HAV1 mRNA (PMID 34170685)
- [2-amino-7-(4-fluoro-2-(6-methoxypyridin-2-yl)phenyl)-4-methyl-7,8-dihydropyrido(4,3-d)pyrimidin-5(6H)-one results in increased activity of HSF1 protein] which results in increased expression of ZFAND2A mRNA (PMID 34170685)
